Automatic matches of the figure's words to Homo sapiens gene names (unchecked): TLR4, STAT3, TF

Caption: APE1/Ref-1 role in inflammatory bowel disease and the potential of redox signaling inhibition. The activation of transcription factors through the redox function of APE1 is implicated in the promotion of inflammation in inflammatory bowel disease. Furthermore, the subsequent activation of downstream mediators directly affects the inflammatory responses. By inhibiting the redox signaling pathway using APX compounds, the excessive production of pro-inflammatory cytokines, chemokines, reactive oxygen species (ROS), and neuronal damage can be reduced, leading to the alleviation of inflammation and gastrointestinal functions. Additionally, the repair function of APE1 plays a crucial role in mending the DNA or RNA lesions caused by inflammation and oxidative stress. In summary, the utilization of APX compounds can effectively diminish inflammatory markers, ROS levels, and enteric neuropathy, while also enhancing the DNA repair function, thereby presenting a novel therapeutic opportunity for IBD (created with BioRender.com (accessed on 30 September 2023)). Abbreviations: TFs: transcription factors; IL: interleukin; TNF-α: tumor necrosis factor-alpha; ROS: reactive oxygen species; STAT3: signal transducer and activator of transcription 3; NFκB: nuclear factor kappa-light chain enhancer of activated B cells; AP-1: activator protein 1; HIF1α: hypoxia-inducible factor 1 subunit alpha; redox: reduction-oxidation; LPS: lipopolysaccharide; TLR4: toll-like receptor 4; DNA: deoxyribonucleic acid.
Paper: APE1/Ref-1 as a Therapeutic Target for Inflammatory Bowel Disease. Lauren Sahakian, et al. Biomolecules. 2023 Nov;13(11). PMC10669584, F1
Pathway figure: APE1/Ref-1 role in inflammatory bowel disease and the potential of redox signaling inhibition
